carnosine biosynthesis (MetaCyc pathway; reactions matched in BKMS-react)

1. ATP + L-histidine + beta-alanine = ADP + phosphate + carnosine
   enzyme: carnosine synthase (EC 6.3.2.11) [Homo sapiens CARNS1; Mus musculus Carns1]
   note: natural substrates
   ids: KEGG R01164; MetaCyc CARNOSINE-SYNTHASE-RXN; BRENDA BR103
Gene names in square brackets are Swiss-Prot proteins with that EC number.